R-3-hydroxystearoyl-ACPs (cpd28030) in ModelSEED biochemistry

formula C29H56N2O9PRS, charge -2; SMILES *[NH2+][C@@H](COP(=O)([O-])OCC(C)(C)[C@@H](O)C(=O)NCCC(=O)NCCSC(=O)C[C@H](O)CCCCCCCCCCCCCCC)C(*)=O

Synonyms: O-(S-3R-hydroxyoctadecanoylpantetheine-4'-phosphoryl)-L-serine residue; O-(S-3R-hydroxyoctadecanoylpantetheine-4'-phosphoryl)-L-serine(1-) residue; O-(S-3R-hydroxystearoylpantetheine-4'-phosphoryl)-L-serine(1-) residue; a (3R)-3-hydroxyoctadecanoyl-[acp]; a (3R)-3-hydroxystearoyl-[acp]; a (R)-3-hydroxyoctadecnoyl-[acp]; a (R)-3-hydroxystearoyl-[acp]

MetaCyc R-3-hydroxystearoyl-ACPs; ChEBI 78488; BiGG 3hoctaACP

Consumed in:
- NADP + R-3-hydroxystearoyl-ACPs <=> NADPH + H+ + 3-Oxostearoyl-[acp] (rxn25718, EC 1.1.1.100)
- R-3-hydroxystearoyl-ACPs <=> H2O + (2E)-Octadecenoyl-[acp] (rxn25719, EC 4.2.1.59)
- R-3-hydroxystearoyl-ACPs + UDP-3-O-[(3R)-3-hydroxy-hexadecanoyl]-alpha-D-glucosamine <=> H+ + ACP + UDP-2-N-[(3R)-3-hydroxyoctadecanoyl]-3-O-[(3R)-3-hydroxyhexadecanoyl]-alpha-D-glucosamine (rxn57393)